# FMN - Rhodobacterales

Organism: Rhodobacterales
Source: RegPrecise 3
Regulator type: RNA regulatory element
Genomes: Silicibacter TM1040 (2 genes); Sulfitobacter sp. EE-36 (1 genes); Roseovarius nubinhibens ISM (1 genes); Silicibacter pomeroyi DSS-3 (1 genes); Roseobacter sp. MED193 (1 genes); Paracoccus denitrificans PD1222 (1 genes)

Regulated gene orthologs, most conserved first:
- ribH2 (6,7-dimethyl-8-ribityllumazine synthase (EC 2.5.1.9)): 6 of 6 genomes (TM1040_3310, EE36_07868, ISM_10606, SPO0268, MED193_14447, Pden_4679)
- ribN (Riboflavin permease, EamA family): 1 of 6 genomes (TM1040_2496)

Biological process: Riboflavin biosynthesis
Effector: Flavin mononucleotide
Regulator family: RF00050
